YPC1, phytoceramidase (Saccharomyces cerevisiae S288c)
======================================================

Lipid-related gene in the LIPID MAPS Proteome Database (LMP007166). Gene ID 852481. UniProt P38298.

Synonyms: -
Alternate names: phytoceramidase
EC Number: 3.5.1.-
Function: Hydrolyzes phytoceramide and also dihydroceramide into phytosphingosine or dihydrosphingosine. Prefers phytoceramide. Has also reverse hydrolysis activity, catalyzing synthesis of phytoceramide and dihydroceramide from palmitic acid and phytosphingosine or dihydrosphingosine. Is not responsible for the breakdown of unsaturated ceramide.
Similarity: Belongs to the alkaline ceramidase family. {ECO:0000305}.
Subcellular Location: Endoplasmic reticulum membrane; Multi-pass membrane protein. Golgi apparatus membrane; Multi-pass membrane protein.
KEGG pathways: Metabolic pathways; Sphingolipid metabolism
Reactome pathways: Sphingolipid de novo biosynthesis
GO function: phytoceramidase activity (IMP); sphingosine N-acyltransferase activity (IMP)
GO process: ceramide biosynthetic process (IGI); ceramide catabolic process (IMP)
GO component: cortical endoplasmic reticulum (IDA); endoplasmic reticulum (IDA); Golgi apparatus (IEA); integral component of membrane (IEA)
Domains: Ceramidase